# Cytosol;Focal adhesion sites
Organism: Homo sapiens
Source: HPA subcellular, additional location

Members (10):
- ABCB4, AFAP1, DND1, HSH2D, IL1RL1, LIMA1, PAK2, SLC4A7, TADA1, TMEM35A